Organism: Staphylococcus aureus (strain JH1)

Member: Phosphatidylglycerol--prolipoprotein diacylglyceryl transferase, gene lgt (SaurJH1_0802), UniProt A6TZP0, EC 2.5.1.145
  L-cysteinyl-[prolipoprotein] + a 1,2-diacyl-sn-glycero-3-phospho-(1'-sn-glycerol) = an S-1,2-diacyl-sn-glyceryl-L-cysteinyl-[prolipoprotein] + sn-glycerol 1-phosphate + H(+) [RHEA:56712]
  Location: Cell membrane; Multi-pass membrane protein
  Function: Catalyzes the transfer of the diacylglyceryl group from phosphatidylglycerol to the sulfhydryl group of the N-terminal cysteine of a prolipoprotein, the first step in the formation of mature lipoproteins.
  Evidence for the pathway: by sequence model

Pathway: lipoprotein biosynthesis (diacylglyceryl transfer) (protein modification) in Staphylococcus aureus (strain JH1).
